Pathway figure: Hypothetical scheme illustrating how oxic conditions cause a shift in the flow of reductant ([e−]) by RD-1
Paper: Physiological Ecology of Clostridium glycolicum RD-1, an Aerotolerant Acetogen Isolated from Sea Grass Roots. Kirsten Küsel, et al. Appl Environ Microbiol. 2001 Oct;67(10):4734-4741. PMC93226, FIG. 5
Candidate Homo sapiens genes, from OCR of the figure and alias matching: ENG

Caption: Hypothetical scheme illustrating how oxic conditions cause a shift in the flow of reductant ([e−]) by RD-1. The acetate formed under oxic conditions is derived from the oxidation of glucose (upper portion of scheme) rather than reductive synthesis from CO2 via the acetyl-CoA pathway (depicted as the acetate that is produced as a reduced end product under anoxic conditions (lower left branch of figure).
